multiple organisms: enzymatic reactions outside pathways, EC 2.3 (part 3 of 3)

Source: MetaCyc

Reactions (part 3 of 3):
- myristoyl-CoA + sphinganine => N-(myristoyl)-sphinganine + coenzyme A + H+ (EC 2.3.1.24; RXN-20368)
   enzyme: C14 dihydroceramide synthase [Homo sapiens], encoded by CERS6 (Q6ZMG9); located in nuclear membrane, endoplasmic reticulum membrane, endoplasmic reticulum, nucleus
- stearoyl-CoA + 2-O-sulfo-α,α-trehalose => 2-O-sulfo-2'-stearoyl-α,α-trehalose + coenzyme A (EC 2.3.1.288; RXN-17326)
   enzyme: 2-O-sulfo trehalose stearoyltransferase [Mycobacterium tuberculosis], encoded by papA2 (Rv3820c)
- 3-oxo-(11Z)-octadecenoyl-CoA + coenzyme A => palmitoleoyl-CoA + acetyl-CoA (EC 2.3.1.16; RXN-17787)
   enzyme: 3-ketoacyl-CoA thiolase [Escherichia coli], encoded by fadA (b3845); inhibited by N-ethylmaleimide, iodoacetamide, tris; located in cytosol
   enzyme: acetyl-CoA C-acyltransferase [Escherichia coli], encoded by fadI (b2342); located in cytosol
- S-adenosyl-L-methionine + 7-[4-methoxy-(2-hydroxy-3-amino-3-carboxypropyl)]-wyosine37 in tRNAPhe + CO2 => 2-hydroxy-wybutosine37 in tRNAPhe + S-adenosyl-L-homocysteine + 2 H+ (EC 2.3.1.231; RXN-14540)
   enzyme: 7-(2-hydroxy-3-amino-3-methylcarboxypropyl)-wyosine methyltransferase [Saccharomyces cerevisiae], encoded by TYW4 (YOL141W)
- acetyl-CoA + malonyl-CoA + H+ => acetoacetyl-CoA + coenzyme A + CO2 (EC 2.3.1.194; RXN-11497)
   enzyme: acetoacetyl-CoA synthase, gene not recorded (protein acetoacetyl-CoA synthase monomer)
   enzyme: acetoacetyl-CoA synthase [Streptomyces sp. CL190], encoded by NphT7
- L-ornithine + succinyl-CoA => H+ + N2-succinyl-L-ornithine + coenzyme A (EC 2.3.1.109; RXN-7561)
   enzyme: ornithine succinyltransferase [Pseudomonas aeruginosa], encoded by aruF (PA0896) + aruG (PA0897); activated by L-lysine (allosteric), L-arginine (allosteric); inhibited by 5-aminopentanoate, 5-amino-2-oxopentanoate, L-2,4-diaminobutanoate, spermidine, agmatine, D-ornithine (competitive)
- malonyl-CoA + lauroyl-CoA + H+ => 3-oxomyristoyl-CoA + CO2 + coenzyme A (EC 2.3.1.-; RXN-9646)
   enzyme: lauroyl elongase [Homo sapiens], encoded by ELOVL6 (Q9H5J4); located in membrane
- 3-amino-4-hydroxybenzaldehyde + acetyl-CoA => H+ + 3-acetylamino-4-hydroxybenzaldehyde + coenzyme A (EC 2.3.1.5; RXN-13871)
   enzyme: 3-acetylamino-4-hydroxybenzaldehyde synthase [Streptomyces griseus], encoded by natA (A2V7M5); located in cytosol
- an ultra-long-chain fatty acyl-CoA + a sphingoid base => an ultra-long-chain ceramide + coenzyme A + H+ (EC 2.3.1.298; RXN-20365)
   enzyme: ultra-long-chain ceramide synthase [Homo sapiens], encoded by CERS3 (Q8IU89); located in nuclear membrane, endoplasmic reticulum, nucleus
- decanoyl-CoA + (S)-2-aminobutanoate + H+ => (S)-3-aminotridecan-4-one + coenzyme A + CO2 (EC 2.3.1.-; RXN-16243)
   enzyme: (S)-3-aminotridecan-4-one synthase [Vibrio cholerae], encoded by cqsA (VC_A0523); cofactors: pyridoxal 5'-phosphate
- sucrose-2-(2-methyl)butyryl-4-(2-methyl)butyryl-3-(5-methyl)hexanoate + 2-methylbutanoyl-CoA => sucrose-2-(2-methyl)butyryl-4-(2-methyl)butyryl-3-(5-methyl)hexanoyl-6-(2-methyl)butyrate + coenzyme A (EC 2.3.1.-; RXN18C3-112)
   enzyme: sucrose-2-(2-methyl)butyryl-4-(2-methyl)butyryl-3-(5-methyl)hexanoyl-6-(2-methyl)butyryltransferase, gene not recorded (protein sucrose triacyl 6-O-acyltransferase)
   enzyme: enzyme [Petunia axillaris], encoded by ASAT4
- docosanoyl-CoA + sn-glycerol 3-phosphate <=> coenzyme A + 2-docosanoyl-glycerol 3-phosphate (EC 2.3.1.198; RXN-13736)
   enzyme: sn-2-glycerol-3-phosphate C16:0-CoA acyl transferase [Arabidopsis thaliana], encoded by AT3G11430 (At3g11430)
- pelargonidin-3,5-di-O-β-D-glucoside + (E)-4-coumaroyl-CoA <=> pelargonidin-3,5-diglucoside-5-O-p-coumaroylglucoside + coenzyme A (EC 2.3.1.153; RXN-7843)
   enzyme: coumaroyl-CoA:pelargonidin-3,5-diglucoside 5-O-glucoside-6-O-hydroxycinnamoyltransferase, gene not recorded (protein anthocyanin 5-(6'''-hydroxycinnamoyltransferase))
   enzyme: anthocyanin 5-(6'''-hydroxycinnamoyltransferase) [Gentiana triflora], encoded by pGAT4; located in cytosol
- a palmitoyl-[(hydroxy)phthioceranic acid synthase] + 7 (S)-methylmalonyl-CoA + 14 NADPH + 21 H+ => a C37-phthioceranyl-[(hydroxy)phthioceranic acid synthase] + 7 coenzyme A + 7 CO2 + 14 NADP+ + 7 H2O (EC 2.3.1.287; RXN-17202)
   enzyme: C37-phthioceranyl-CoA synthase [Mycobacterium tuberculosis], encoded by msl2 (Rv3825c)
- a stearoyl-[acp] + 1-stearoyl-sn-glycerol 3-phosphate => 1-stearoyl-2-stearoyl-sn-glycerol 3-phosphate + a soluble [acyl-carrier protein] (EC 2.3.1.51; RXN-16076)
   enzyme: 1-acylglycerol-3-phosphate O-acyltransferase [Synechocystis sp. PCC 6803], encoded by sll1752 (P73054)
- hexadecanedioyl-CoA + sn-glycerol 3-phosphate => coenzyme A + 1-C16:0-α,ω-dicarboxyl-2-lysophosphatidate (EC 2.3.1.15; RXN-13805)
   enzyme: sn-1-glycerol-3-phosphate C16:0-DCA-CoA acyl transferase [Arabidopsis thaliana], encoded by AT3G11430 (At3g11430)
- a linoleate-containing triacyl-sn-glycerol + N-(30-hydroxytriacontanoyl)-phytosphingosine => ceramide E(C30:0)OP(C18:0) + a diacyl-sn-glycerol (EC 2.3.1.296; RXN-20361)
   enzyme: triglyceride:N-(30-hydroxytriacontanoyl)-phytosphingosine linoleoyltransferase [Homo sapiens], encoded by PNPLA1 (Q8N8W4); located in membrane
- maltose + acetyl-CoA => 6-O-acetyl-α-D-glucopyranosyl-(1→4)-D-glucose + coenzyme A (EC 2.3.1.79; MALTACETYLTRAN-RXN)
   enzyme: maltose O-acetyltransferase [Escherichia coli], encoded by maa (b0459); inhibited by coenzyme A (competitive); located in cytosol
- C35-phenolphthiocerol A + 2 C30-mycocerosyl-[mycocerosic acid synthase] => C95-dimycocerosyl phenolphthiocerol + 2 holo-[mycocerosic acid synthase] (EC 2.3.1.282; RXN-17248)
   enzyme: C35-phenolphthiocerol dimycocerosyl transferase [Mycobacterium marinum], encoded by papA5 (B2HIM3)
- oleoyl-CoA + cholesterol => cholesteryl oleate + coenzyme A (EC 2.3.1.26; RXN-20221)
   enzyme: oleoyl-CoA:cholesterol O-acyltransferase [Homo sapiens], encoded by SOAT1 (P35610); located in endoplasmic reticulum membrane, endoplasmic reticulum
- a long-chain fatty acyl-[mycocerosic acid synthase] + 4 (S)-methylmalonyl-CoA + 8 NADPH + 12 H+ => a tetramethylated mycocerosyl-[mycocerosic acid synthase] + 4 coenzyme A + 4 CO2 + 8 NADP+ + 4 H2O (EC 2.3.1.111; MYCOCEROSATE-SYNTHASE-RXN)
   enzyme: tetramethylated-mycocerosate synthase [Mycobacterium bovis], encoded by mas (BQ2027_MB2965C)
- a [protein]-L-lysine + acetyl-CoA <=> a [protein]-N6-acetyl-L-lysine + coenzyme A + H+ (EC 2.3.1.-; RXN0-7160)
   enzyme: peptidyl-lysine N-acetyltransferase [Escherichia coli], encoded by phnO (b4093), yiaC (b3550), yjaB (b4012), rimI (b4373); located in cytosol
   enzyme: peptidyl-lysine N-acetyltransferase [Escherichia coli], encoded by patZ (b2584); located in inner membrane (sensu Gram-negative Bacteria)
- glutathione + glycyl-glycine => γ-L-glutamyl-glycylglycine + L-cysteinylglycine (EC 2.3.2.2; RXN-18092)
   enzyme: γ-glutamyltranspeptidase, gene not recorded (protein glutathione hydrolase, large subunit + glutathione hydrolase, small subunit)
   enzyme: gamma-glutamyltransferase [Escherichia coli], encoded by ggt
- L-β-lysine + acetyl-CoA => N6-acetyl-L-β-lysine + coenzyme A + H+ (EC 2.3.1.264; RXN-18530)
   enzyme: β-lysine N6-acetyltransferase [Methanococcus maripaludis], encoded by ablB (MMP0862)
- 1-O-sinapoyl-β-D-glucose + cyanidin 3-O-[6-O-(4-O-β-D-glucosyl-p-coumaroyl)-2-O-(β-D-xylosyl)-β-D-glucosyl]-5-O-(6-O-malonyl-β-D-glucoside) => cyanidin 3-O-[2"-O-(2"'-O-(sinapoyl) xylosyl) 6"-O-(p-O-(glucosyl)-p-coumaroyl) glucoside] 5-O-[6""-O-(malonyl) glucoside + D-glucopyranose (EC 2.3.1.al; RXN-14355)
   enzyme: cyanidin 3-O-[6-O-(4-O-β-D-glucosyl-p-coumaroyl)-2-O-(2-O-sinapoyl-β-D-xylosyl)-β-D-glucosyl]-5-O-(6-O-malonyl-β-D-glucoside) synthase [Arabidopsis thaliana], encoded by AT2G23000 (At2g23000)
- 1,2-dipalmitoyl-phosphatidylserine + lipid IVA (E. coli) => lipid IVB + 2-palmitoyl-sn-glycero-3-phosphoserine (EC 2.3.1.251; RXN-20919)
   enzyme: Lipid A palmitoyltransferase [Escherichia coli], encoded by pagP (b0622); located in outer membrane (sensu Gram-negative Bacteria)
- 30-hydroxytriacontanoyl-CoA + (6R)-6-hydroxysphingosine => N-(30-hydroxytriacontanoyl)-(6R)-6-hydroxysphingosine + coenzyme A + H+ (EC 2.3.1.298; RXN-20358)
   enzyme: (6R)-N-(30-hydroxytriacontanoyl)-6-hydroxysphingosine synthase [Homo sapiens], encoded by CERS3 (Q8IU89); located in nuclear membrane, endoplasmic reticulum, nucleus
- stearoyl-CoA + α,α-trehalose => 2-stearoyl-trehalose + coenzyme A (EC 2.3.1.279; RXN-17316)
   enzyme: stearoyl-CoA--trehalose stearoyltransferase [Mycobacterium tuberculosis], encoded by papA3 (Rv1182)
- stearoyl-CoA + cholesterol => cholesteryl stearate + coenzyme A (EC 2.3.1.26; RXN-20218)
   enzyme: stearoyl-CoA:cholesterol O-acyltransferase [Homo sapiens], encoded by SOAT1 (P35610); located in endoplasmic reticulum membrane, endoplasmic reticulum
- acetyl-CoA + (S)-azetidine-2-carboxylate => (2S)-1-acetylazetidine-2-carboxylate + coenzyme A + H+ (EC 2.3.1.271; RXN-19375)
   enzyme: (S)-azetidine-2-carboxylate N-acetyltransferase [Saccharomyces cerevisiae Sigma1278b], encoded by MPR1 (E9P8D2)
- acetyl-CoA + an N-terminal L-methionyl-[transmembrane protein] => an N-terminal Nα-acetyl-L-methionyl-[transmembrane protein] + coenzyme A + H+ (EC 2.3.1.259; RXN-17872)
   enzyme: N-terminal methionine Nα-acetyltransferase [Homo sapiens], encoded by NAA60 (UNQ2771/PRO7155); located in Golgi lumen
- a linoleate-containing triacyl-sn-glycerol + N-(30-hydroxytriacontanoyl)-sphinganine => ceramide E(C30:0)OdS(C18:0) + a diacyl-sn-glycerol (EC 2.3.1.296; RXN-20388)
   enzyme: triglyceride:N-(30-hydroxytriacontanoyl)-sphinganine linoleoyltransferase [Homo sapiens], encoded by PNPLA1 (Q8N8W4); located in membrane
- 3 malonyl-CoA + 3 H+ => phloroglucinol + 3 CO2 + 3 coenzyme A (EC 2.3.1.253; RXN-17845)
   enzyme: phloroglucinol synthase [Pseudomonas protegens], encoded by phlD (PFL_5957)
- a 1-palmitoyl-2-acyl-phosphatidylglycerol + core oligosaccharide-lipid A (E. coli K-12 core type) (no GlcNAc) => a hepta-acylated core oligosaccharide lipid A (E. coli K-12 type) + a 2-acyl-1-lyso-phosphatidylglycerol (EC 2.3.1.251; RXN-20915)
   enzyme: Lipid A palmitoyltransferase [Escherichia coli], encoded by pagP (b0622); located in outer membrane (sensu Gram-negative Bacteria)
- acetyl-CoA + an alcohol => an acetyl ester + coenzyme A (EC 2.3.1.84; ALCOHOL-O-ACETYLTRANSFERASE-RXN)
   enzyme: alcohol acetyltransferase [Saccharomyces cerevisiae], encoded by ATF2 (YGR177C); located in endoplasmic reticulum membrane
   enzyme: alcohol acetyltransferase [Saccharomyces cerevisiae], encoded by ATF1 (YOR377W); located in membrane
- cerotoyl-CoA + sphinganine => N-(hexacosanoyl)-sphinganine + coenzyme A + H+ (EC 2.3.1.297; RXN-20372)
   enzyme: C26 dihydroceramide synthase [Homo sapiens], encoded by CERS2 (Q96G23); located in nuclear membrane, endoplasmic reticulum membrane, endoplasmic reticulum, nucleus
- 3-oxo-(9Z)-hexadecenoyl-CoA + coenzyme A => (7Z)-tetradecenoyl-CoA + acetyl-CoA (EC 2.3.1.16; RXN-17791)
   enzyme: acetyl-CoA C-acyltransferase [Escherichia coli], encoded by fadI (b2342); located in cytosol
   enzyme: 3-ketoacyl-CoA thiolase [Escherichia coli], encoded by fadA (b3845); inhibited by iodoacetamide, tris, N-ethylmaleimide; located in cytosol
- palmitoyl-CoA + cholesterol => cholesteryl palmitate + coenzyme A (EC 2.3.1.26; RXN-20231)
   enzyme: palmitoyl-CoA:cholesterol O-acyltransferase [Homo sapiens], encoded by SOAT1 (P35610); located in endoplasmic reticulum membrane, endoplasmic reticulum
- isovaleryl-CoA + 2 malonyl-CoA + H+ => 6-isobutyl-4-hydroxy-2-pyrone + 3 coenzyme A + 2 CO2 (EC 2.3.1.-; RXN-7825)
   enzyme: chalcone synthase, gene not recorded
   enzyme: 6-isobutyl-4-hydroxy-2-pyrone synthase [Humulus lupulus], encoded by CHS2 (Q93V86)
   enzyme: enzyme [Humulus lupulus], encoded by CHS4
- stearoyl-CoA + 3 (S)-methylmalonyl-CoA + 6 NADPH + 9 H+ + a holo mycolipanoic acid synthase => C27-mycolipanoyl-[mycolipanoic acid synthase] + 4 coenzyme A + 3 CO2 + 6 NADP+ + 3 H2O (EC 2.3.1.252; RXN-17186)
   enzyme: C27-mycolipanoate synthase [Mycobacterium tuberculosis], encoded by msl3 (Rv1180/Rv1181)
- a long-chain fatty acyl-CoA + cholesterol => a long-chain acyl-cholesterol ester + coenzyme A (EC 2.3.1.26; STEROL-O-ACYLTRANSFERASE-RXN)
   enzyme: acyl-CoA:cholesterol acyltransferase [Saccharomyces cerevisiae], encoded by ARE2 (YNR019W), ARE1 (YCR048W)
   enzyme: acyl-CoA:cholesterol O-acyltransferase [Homo sapiens], encoded by SOAT2 (O75908), SOAT1 (P35610); located in endoplasmic reticulum membrane, endoplasmic reticulum
- acetyl-CoA + malonyl-CoA + 2 NADPH + 2 H+ => a long-chain fatty acid + 2 coenzyme A + CO2 + 2 NADP+ (EC 2.3.1.85; FATTY-ACID-SYNTHASE-RXN)
   enzyme: Fatty acid synthase [Homo sapiens], encoded by FASN (P49327); located in cytoplasm, plasma membrane (sensu Animalia), cytosol, Golgi apparatus, mitochondrion
- [(S)-1-aminoethyl]phosphonate + acetyl-CoA => [(1S)-1-acetamidoethyl]phosphonate + coenzyme A + H+ (EC 2.3.1.280; RXN-17960)
   enzyme: (S)-1-aminoethylphosphonate N-acetyltransferase [Escherichia coli], encoded by phnO (b4093); located in cytosol
- acetyl-CoA + an N-terminal-L-methionyl-L-alanyl-[protein] => an N-terminal-Nα-acetyl-L-methionyl-L-alanyl-[protein] + coenzyme A + H+ (EC 2.3.1.258; RXN-17869)
   enzyme: N-terminal L-methionine Nα-acetyltransferase [Homo sapiens], encoded by NAA50 (Q9GZZ1)
- malonyl-CoA + (9Z,12Z,15Z,18Z)-tetracosatetraenoyl-CoA + H+ => (11Z,14Z,17Z,20Z)-3-oxohexacosatetraenoyl-CoA + CO2 + coenzyme A (EC 2.3.1.199; RXN-20385)
   enzyme: 3-oxohexacosatetraenoyl-CoA synthase [Homo sapiens], encoded by ELOVL4 (Q9GZR5); located in endoplasmic reticulum, membrane
- docosanoyl-CoA + sphinganine => N-(docosanoyl)-sphinganine + coenzyme A + H+ (EC 2.3.1.297; RXN-20369)
   enzyme: C22 dihydroceramide synthase [Homo sapiens], encoded by CERS2 (Q96G23); located in nuclear membrane, endoplasmic reticulum membrane, endoplasmic reticulum, nucleus
- a (hydroxy)phthioceranyl-[(hydroxy)phthioceranic acid synthase] + 2'-palmitoyl/stearoyl-2-O-sulfo-α,α-trehalose => a 3'-(hydroxy)phthioceranyl-2'-palmitoyl(stearoyl)-2-O-sulfo-α,α-trehalose + a holo-[(hydroxy)phthioceranic acid synthase] (EC 2.3.1.283; RXN-17327)
   enzyme: 2'-palmitoyl/stearoyl-2-O-sulfo-α,α-trehalose (hydroxy)phthioceranyltransferase [Mycobacterium tuberculosis], encoded by papA1 (Rv3824c)
- heptanoyl-CoA + 5 malonyl-CoA + 5 (S)-methylmalonyl-CoA + 22 NADPH + 32 H+ => C32-mycoketide-CoA + 10 coenzyme A + 10 CO2 + 22 NADP+ + 11 H2O (EC 2.3.1.295; RXN-17206)
   enzyme: C32-mycoketide-CoA synthase [Mycobacterium tuberculosis], encoded by pks12 (Rv2048c)
- chloramphenicol + acetyl-CoA => chloramphenicol 3-acetate + coenzyme A (EC 2.3.1.28; CHLORAMPHENICOL-O-ACETYLTRANSFERASE-RXN)
   enzyme: chloramphenicol O-acetyltransferase, gene not recorded
   enzyme: chloramphenicol O-acetyltransferase [Escherichia coli], encoded by cat
- marinoloyl-CoA C + holothin => thiomarinol C + coenzyme A (EC 2.3.1.-; RXN-17563)
   enzyme: holothin acyltransferase [Pseudoalteromonas sp. SANK 73390], encoded by holE (F8J3H2)
- 2 (E)-4-coumaroyl-CoA + malonyl-CoA + H2O + H+ => 3 coenzyme A + bisdemethoxycurcumin + 2 CO2 (EC 2.3.1.211; RXN-13958)
   enzyme: bisdemethoxycurcumin synthase [Oryza sativa], encoded by CUS (Os07g0271500)
- an arylamine + acetyl-CoA => an N-acetylarylamine + coenzyme A (EC 2.3.1.5; ARYLAMINE-N-ACETYLTRANSFERASE-RXN)
   enzyme: arylamine N-acetyltransferase [Streptomyces griseus], encoded by natA (A2V7M5); located in cytosol
   enzyme: arylamine N-acetyltransferase [Escherichia coli], encoded by nhoA (b1463); inhibited by salicylate (competitive), N-ethylmaleimide (competitive); located in cytosol
   enzyme: arylamine acetylase [Homo sapiens], encoded by AANAT (Q16613)
- sophorosyloxydocosanoate + acetyl-CoA <=> 13-[O(2')-β-D-glucopyranosyl-β-D-glucopyranosyloxy]docosanoate O(6'')-acetate + coenzyme A (EC 2.3.1.-; DIGLUCO-DOCOSANOATE-ACETYLATION-RXN)
   enzyme: acetyl-CoA:13-[O(2')-β-D-glucopyranosyl-β-D-glucopyranosyloxy]docosanoate acetyltransferase, gene not recorded (protein acetyl-CoA:sophorosyloxyfatty acid acetyltransferase); inhibited by iodoacetamide, N-ethylmaleimide, p-hydroxymercuribenzoate, 5,5'-dithio-bis-2-nitrobenzoate, L-dithiothreitol
- ethanol + acetyl-CoA => ethyl acetate + coenzyme A (EC 2.3.1.268; RXN-12363)
   enzyme: acetyl-CoA:ethanol acetyltransferase [Wickerhamomyces anomalus], encoded by eat1 (WICANDRAFT_27004)
   enzyme: ethanol acetyltransferase [Saccharomyces cerevisiae], encoded by ATF2 (YGR177C); located in endoplasmic reticulum membrane
   enzyme: ethanol acetyltransferase [Saccharomyces cerevisiae], encoded by ATF1 (YOR377W); located in membrane
- malonyl-CoA + myristoyl-CoA + H+ => 3-oxopalmitoyl-CoA + CO2 + coenzyme A (EC 2.3.1.-; RXN-9647)
   enzyme: myristoyl-elongase [Homo sapiens], encoded by ELOVL6 (Q9H5J4); located in membrane
- cerotoyl-CoA + phytosphingosine => N-(hexacosanoyl)-phytosphingosine + coenzyme A + H+ (EC 2.3.1.297; RXN-20398)
   enzyme: N-(hexacosanoyl)phytosphingosine [Arabidopsis thaliana], encoded by LOH3 (At1g13580), LOH1 (At3g25540)
- stearoyl-CoA + sphinganine => N-(stearoyl)-sphinganine + coenzyme A + H+ (EC 2.3.1.M71, 2.3.1.299; RXN-20366)
   enzyme: C18 dihydroceramide synthase [Homo sapiens], encoded by CERS1 (P27544); inhibited by fumonisin B1, (2S)-2-amino-4-{4-[(3,4-dichlorophenyl)methoxy]phenyl}-2-methylbutan-1-ol; located in Golgi apparatus, endoplasmic reticulum membrane, endoplasmic reticulum, Golgi membrane
   enzyme: C18 dihydroceramide synthase [Homo sapiens], encoded by CERS4 (Q9HA82); located in nuclear membrane, endoplasmic reticulum membrane, endoplasmic reticulum, nucleus
- a palmitoyl-[(hydroxy)phthioceranic acid synthase] + 8 (S)-methylmalonyl-CoA + 15 NADPH + 23 H+ => a C40-hydroxyphthioceranyl-[(hydroxy)phthioceranic acid synthase] + 8 coenzyme A + 8 CO2 + 15 NADP+ + 7 H2O (EC 2.3.1.287; RXN-17324)
   enzyme: C40-hydroxyphthioceranyl-CoA synthase [Mycobacterium tuberculosis], encoded by msl2 (Rv3825c)
- sucrose-2-(2-methyl)butyryl-4-(2-methyl)butyryl-3-(6-methyl)heptanoate + isobutanoyl-CoA => sucrose-2-(2-methyl)butyryl-4-(2-methyl)butyryl-3-(6-methyl)heptanoyl-6-isobutyrate + coenzyme A (EC 2.3.1.-; RXN18C3-113)
   enzyme: sucrose-2-(2-methyl)butyryl-4-(2-methyl)butyryl-3-(6-methyl)heptanoyl-6-isobutyryltransferase, encoded by ASAT3-F (A0A0B5J4M4)
   enzyme: enzyme [Petunia axillaris], encoded by ASAT4
- an oleoyl-[acp] + 1-stearoyl-sn-glycerol 3-phosphate => 1-stearoyl-2-oleoyl-sn-glycerol 3-phosphate + a soluble [acyl-carrier protein] (EC 2.3.1.51; RXN-16077)
   enzyme: 1-acylglycerol-3-phosphate O-acyltransferase [Synechocystis sp. PCC 6803], encoded by sll1752 (P73054)
- a phosphatidylcholine + an L-1-phosphatidylethanolamine => an N-acylphosphatidylethanolamine + a 2-acyl-sn-glycero-3-phosphocholine + H+ (EC 2.3.1.M82; RXN-20510)
   enzyme: phosphatidylcholine:phosphatidylethanolamine N-acyltransferase [Homo sapiens], encoded by PLA/AT5 (Q96KN8)
   enzyme: phosphatidylchole:phosphatidylethanolamine N-acyltransferase [Homo sapiens], encoded by PLA/AT2 (Q9NWW9); located in membrane, cytoplasm
   enzyme: phosphatidylcholine:phosphatidylethanolamine N-acyltransferase [Homo sapiens], encoded by PLA/AT3 (P53816); located in cytoplasm, endoplasmic reticulum, peroxisomal membrane, peroxisome
   enzyme: phosphatidylcholine:phosphatidylethanolamine N-acyltransferase [Homo sapiens], encoded by PLA/AT1 (Q9HDD0), PLA/AT4 (Q9UL19); located in membrane
- sucrose-2-(2-methyl)butyryl-4-(2-methyl)butyryl-3-(4-methyl)pentanoate + 2-methylbutanoyl-CoA => sucrose-2-(2-methyl)butyryl-4-(2-methyl)butyryl-3-(4-methyl)pentanoyl-6-(2-methyl)butyrate + coenzyme A (EC 2.3.1.-; RXN18C3-110)
   enzyme: sucrose-2-(2-methyl)butyryl-4-(2-methyl)butyryl-3-(4-methyl)pentanoyl-6-(2-methyl)butyryltransferase, gene not recorded (protein sucrose triacyl 6-O-acyltransferase)
   enzyme: enzyme [Petunia axillaris], encoded by ASAT4
- butanoyl-CoA + butan-1-ol => butyl butanoate + coenzyme A (EC 2.3.1.84; RXN-18672)
   enzyme: butanoyl-CoA:butanol O-butyltransferase [Actinidia deliciosa], encoded by AT1 (A0A068BGA5)
- acetyl-CoA + spermidine => N8-acetylspermidine + H+ + coenzyme A (EC 2.3.1.57; RXN0-7165)
   enzyme: spermidine N8-acetyltransferase [Escherichia coli], encoded by speG (b1584); located in cytosol
- palmitoyl-CoA + α,α-trehalose => 2-palmitoyl-trehalose + coenzyme A (EC 2.3.1.279; RXN-17176)
   enzyme: palmitoyl-CoA--trehalose palmitoyltransferase [Mycobacterium tuberculosis], encoded by papA3 (Rv1182)
- a β-D-galactoside + acetyl-CoA => a 6-acetyl-β-D-galactoside + coenzyme A (EC 2.3.1.18; GALACTOACETYLTRAN-RXN)
   enzyme: galactoside O-acetyltransferase [Escherichia coli], encoded by lacA (b0342); inhibited by coenzyme A (competitive), manganese(II) sulfate, 1,10-phenanthroline N10-oxide, o-phenanthroline, iodoacetamide (irreversible), isopropyl 6-O-acetyl-β-D-thiogalactopyranoside; located in cytosol
